A KEGG ortholog group

Reactions catalysed
N-Acetylpuromycin + H2O <=> Puromycin + Acetate (R05677)

Pathways
Biosynthesis of various antibiotics (map00998)
Metabolic pathways (map01100)
Biosynthesis of secondary metabolites (map01110)

Modules
Puromycin biosynthesis, ATP => puromycin (M00889)

Name of this ortholog: N-acetylpuromycin N-acetylhydrolase
KEGG ortholog K12636
Symbol: napH

References
Tercero JA et al. The biosynthetic pathway of the aminonucleoside antibiotic puromycin, as deduced from the molecular analysis of the pur cluster of Streptomyces alboniger. J Biol Chem 271:1579-90 (1996) PMID:8576156
